Pathway figure: Biosynthetic pathway of tocotrienols in engineered microbial cell factories The MVA pathway module is marked in the orange box
Paper: A century of vitamin E research: The innovative journey from basic biology to synthetic bio‐manufacturing. Ruiqi Zhang, et al. J Integr Plant Biol. 2026 Mar 22;68(4). PMC13084219, F6

Caption: Biosynthetic pathway of tocotrienols in engineered microbial cell factories The MVA pathway module is marked in the orange box. The shikimate pathway module is marked in the purple box. The vitamin synthesis pathway module is marked in the blue box. Black arrows represent single‐step reactions. Double‐headed arrows represent reversible reactions. Dotted arrows represent multiple enzymatic steps. Enzymes shown in green represent the strategies used in existing research to enhance expression, while the enzymes highlighted with a red background represent knockout strategies employed in current research (Shen et al., 2020; Sun et al., 2020; Jiao et al., 2022, 2023; Xiang et al., 2025). Abbreviations of metabolites: 4‐HPAA, 4‐hydroxyphenylacetaldehyde; DHAP, 7P‐2‐dehydro‐3‐deoxy‐D‐arabino‐heptonate; DMAP, dimethylallyl phosphate; E4P, D‐erythrose‐4‐phosphate; FPP, farnesyl pyrophosphate; GPP, geranyl diphosphate; IAA, indole acetaldehyde; IP, isopentenyl phosphate; PEP, phosphoenolpyruvate. Abbreviations of enzymes: Aro1, pentafunctional AROM protein; Aro10, phenylpyruvate decarboxylase; ARO3, 3‐deoxy‐d‐arabino‐heptulosonate‐7‐phosphate (DAHP) synthase; Aro4, 3‐deoxy‐d‐arabino‐heptulosonate‐7‐phosphate (DAHP) synthase; Aro7, chorismate mutase; Aro8, aromatic aminotransferase I; Aro9, aromatic aminotransferase II; AtIPK, isopentenyl phosphate kinase from Arabidopsis thaliana; BTS1, farnesyltranstransferase. YPL062W, a dubious open reading frame whose deletion increased isoprenoid production; CrtE03M, the C81T variant of GGPP synthase from Xanthophyllomyces dendrorhous; EcThiM, hydroxyethylthiazole kinase from E. coli; ERG10, acetyl‐CoA C‐acetyltransferase; ERG12, mevalonate kinase; ERG13, 3‐hydroxy‐3‐methylglutaryl‐CoA (HMG‐CoA) synthase; ERG19, diphosphomevalonate decarboxylase; ERG20, farnesyl diphosphate synthetase; ERG8, phosphomevalonate kinase; ERG9, squalene synthetase; HPPD, 4‐hydroxyphenylpyruvate dioxygenase; IDI, isopentenyl diphosphate delta‐isomerase; MthIPK, isopentenyl phosphate kinase from Methanothermobacter thermautotrophicus; ScCHK, choline kinase from Saccharomyces cerevisiae; tHMG1, truncated HMG‐CoA reductase
